MNXR130656: carboxypeptidase A

Reaction: L-leucine (MNXM1106761) + Carbobenzoxy-Gly-Gly (MNXM162825) = Carbobenzoxy-Gly-Gly-Leu (MNXM167378) + H2O (WATER)
Not balanced or not checked.
Compounds:
- L-leucine (MNXM1106761; chebi:57427), C6H13NO2, charge 0, SMILES CC(C)C[C@H]([NH3+])C(=O)[O-]
- Carbobenzoxy-Gly-Gly (MNXM162825; sabiorkM:26757)
- Carbobenzoxy-Gly-Gly-Leu (MNXM167378; sabiorkM:26762)
- H2O (WATER; mnx:WATER), H2O, charge 0, SMILES [H]O[H]
EC numbers: 3.4.17.1 (carboxypeptidase A); 3.4.17.15 (carboxypeptidase A2)

The same reaction in each source database:
- SABIO-RK 11623: H2O + Carbobenzoxy-Gly-Gly-Leu = Leucine + Carbobenzoxy-Gly-Gly
